MNXR195898: R05868

Reaction: Horhammericine = (-)-tabersonine
Not balanced or not checked.
Compounds:
- Horhammericine (MNXM1371852; seedM:cpd08488), C21H25N2O4, charge 1, SMILES COC(=O)C1C[C@]2(C(C)O)C3OC3C[NH+]3CC[C@@]4(C5=CC=CC=C5N=C14)[C@@H]32
- (-)-tabersonine (MNXM728250; chebi:57893), C21H25N2O2, charge 1, SMILES CC[C@]12C=CC[NH+]3CC[C@@]4(C5=CC=CC=C5NC4=C(C(=O)OC)C1)[C@@H]32

The same reaction in each source database:
- ModelSEED rxn06988 (R05868): Tabersonine = Horhammericine
